Epb41l2 (MGI:MGI:103009)
GO-CAM causal activity model. Organism: Mus musculus.

Annotated activities:
- Epb41l2 has PH domain binding; input Sptbn5 [PMID 18796539]
- Epb41l2 has actin binding [PMID 11274145]
- Epb41l2 acts causally upstream of or within actin cytoskeleton organization [PMID 11274145]
- Epb41l2 acts causally upstream of or within regulation of cell shape [PMID 11274145]
- Epb41l2 has protein binding; input Sptbn5 [PMID 18796539]
- Epb41l2 has spectrin binding [PMID 11274145]
- Epb41l2 has spectrin binding; input Sptbn5 [PMID 18796539]
Other statements:
- Epb41l2 (located in actin cytoskeleton) [PMID 11274145]